MNXR175004: xenobiotic-transporting ATPase

Reaction: rifamycin SV (MNXM1363979) [side 1] + H(+) (MNXM1) [side 2] + ADP (MNXM40333) [side 2] + phosphate (MNXM9) [side 2] = rifamycin SV (MNXM1363979) [side 2] + ATP (MNXM3) [side 2] + H2O (WATER) [side 2]
Mass and charge balanced. Transport between compartments.
EC numbers: 3.6.3.44 (Transferred entry: 7.6.2.2)

The same reaction in each source database:
- ModelSEED rxn18701 (xenobiotic-transporting ATPase; 3.6.3.44-RXN.ce.metaexp.CPD-10236_CPD-10236; ATP phosphohydrolase (steroid-exporting); ATP phosphohydrolase (xenobiotic-exporting); MDR protein; P-glycoprotein; PDR protein; multidrug-resistance protein; pleiotropic-drug-resistance protein; steroid-transporting ATPase): H2O [inside] + ATP [inside] + Rifamycin [inside] = ADP [inside] + Phosphate [inside] + H+ [inside] + Rifamycin [outside]
